A compound

Properties:
* Formula: C16H25NO2
* Exact mass: 263.1885
* Mol weight: 263.37

This compound is Annofoline.
KEGG compound C09851
Also called: (15R)-5beta-Hydroxy-15-methyllycopodan-8-one

Cross-references:
* CAS: 664-23-3
* PubChem: 12038
* KNApSAcK: C00001931 C00027867
* NIKKAJI: J92.915H
